13-deoxydaunorubicin hydroxylase
KEGG ortholog K15955
Symbol: doxA, CYP129A
EC: 1.14.13.181

Reactions catalysed
13-Deoxydaunorubicin + NADPH + H+ + Oxygen <=> 13-Dihydrodaunorubicin + NADP+ + H2O (R06688)
13-Dihydrodaunorubicin + NADPH + H+ + Oxygen <=> Daunorubicin + NADP+ + 2 H2O (R06689)
Daunorubicin + NADPH + H+ + Oxygen <=> Doxorubicin + NADP+ + H2O (R06690)
13-Deoxycarminomycin + NADPH + H+ + Oxygen <=> 13-Dihydrocarminomycin + NADP+ + H2O (R06691)
13-Dihydrocarminomycin + NADPH + H+ + Oxygen <=> Carminomycin + NADP+ + 2 H2O (R06692)

Pathways
Biosynthesis of type II polyketide products (map01057)
Biosynthesis of secondary metabolites (map01110)

Functional classification
KEGG Orthology (KO) > Brite Hierarchies > Protein families: metabolism > Cytochrome P450
Enzymes > 1. Oxidoreductases > 1.14  Acting on paired donors, with incorporation or reduction of molecular oxygen > 1.14.13  With NADH or NADPH as one donor, and incorporation of one atom of oxygen into the other donor > 1.14.13.181  13-deoxydaunorubicin hydroxylase
Cytochrome P450 > Cytochrome P450, bacteria type > CYP129 family

Cross-references
COG: COG2124

References
Hertweck C et al. Type II polyketide synthases: gaining a deeper insight into enzymatic teamwork. Nat Prod Rep 24:162-90 (2007) doi:10.1039/b507395m
Lomovskaya N et al. Doxorubicin overproduction in Streptomyces peucetius: cloning and characterization of the dnrU ketoreductase and dnrV genes and the doxA cytochrome P-450 hydroxylase gene. J Bacteriol 181:305-18 (1999) PMID:9864344
Dickens ML et al. In vivo and in vitro bioconversion of epsilon-rhodomycinone glycoside to doxorubicin: functions of DauP, DauK, and DoxA. J Bacteriol 179:2641-50 (1997) PMID:9098063
